Ankrah2021 - Genome scale metabolic model of Drosophila gut microbe Acetobacter tropicalis (BioModels MODEL2002040004): Murein Recycling
Organism: Acetobacter tropicalis
3 reactions and 2 genes.

1. N-Acetyl-D-glucosamine(anhydrous)N-Acetylmuramyl-tripeptide amidase (periplasm), EC 3.5.1.28
   N-Acetyl-D-glucosamine(anhydrous)N-Acetylmuramyl-tripeptide + H2O → L-alanine-D-glutamate-meso-2,6-diaminoheptanedioate + N-Acetyl-D-glucosamine(anhydrous)N-Acetylmuramic acid  (periplasm)
   Genes: AtDm6_3331

2. N-Acetyl-D-glucosamine(anhydrous)N-Acetylmuramyl-tetrapeptide amidase (periplasm), EC 3.5.1.28
   N-Acetyl-D-glucosamine(anhydrous)N-Acetylmuramyl-tetrapeptide + H2O → L-alanine-D-glutamate-meso-2,6-diaminoheptanedioate-D-alanine + N-Acetyl-D-glucosamine(anhydrous)N-Acetylmuramic acid  (periplasm)
   Genes: AtDm6_3331

3. 1,6-anhydrous-N-Acetylmuramate kinase, EC 2.7.1.-
   1,6-anhydrous-N-Acetylmuramate + ATP + H2O → N-acetylmuramate 6-phosphate + ADP + H+  (cytoplasm)
   Genes: AtDm6_1904

Genes: AtDm6_3331, AtDm6_1904